L-proline biosynthesis in Serratia proteamaculans (strain 568)

Class: Amino-acid biosynthesis

Sub-pathway: L-glutamate 5-semialdehyde from L-glutamate
Step 1 of 2: Glutamate 5-kinase, gene proB (Spro_0967), UniProt A8GAD3, EC 2.7.2.11
  L-glutamate + ATP = L-glutamyl 5-phosphate + ADP [RHEA:14877]
  Location: Cytoplasm
  Function: Catalyzes the transfer of a phosphate group to glutamate to form L-glutamate 5-phosphate.
  Evidence for the pathway: by sequence model
Step 2 of 2: Gamma-glutamyl phosphate reductase, gene proA (Spro_0968), UniProt A8GAD4, EC 1.2.1.41
  L-glutamate 5-semialdehyde + phosphate + NADP(+) = L-glutamyl 5-phosphate + NADPH + H(+) [RHEA:19541]
  Location: Cytoplasm
  Function: Catalyzes the NADPH-dependent reduction of L-glutamate 5-phosphate into L-glutamate 5-semialdehyde and phosphate. The product spontaneously undergoes cyclization to form 1-pyrroline-5-carboxylate.
  Evidence for the pathway: by sequence model
